4-Aminobenzoic Acid
Mesocricetus auratus, Comparative Toxicogenomics Database, MeSH D010129

Interactions in context:
- NAT1 protein results in increased acetylation of 4-Aminobenzoic Acid (PMID 12618593)
- NAT2 gene polymorphism affects the acetylation of 4-Aminobenzoic Acid (PMID 12618593)
- NAT2 protein results in increased acetylation of 4-Aminobenzoic Acid (PMID 12618593, 15627487, 16003948)
